FAM30A (Homo sapiens): relations recorded in Comparative Toxicogenomics Database

FAM30A is affected by 4,4'-sulfonyldiphenol [PMID 31601247]; aflatoxin B1 [PMID 27153756]; all-trans-retinoic acid [PMID 23724009, 23830798, 33167477]; benzo[a]pyrene [PMID 27901495]; bisphenol A [PMID 31601247]; paracetamol [PMID 26690555]; sodium arsenite [PMID 28589171]; valproic acid [PMID 29154799].